thyronamine and iodothyronamine metabolism (MetaCyc pathway)

12 reactions in ModelSEED biochemistry, ordered through shared intermediates.

1. 3,3',5,5'-tetraiodothyronamine + Donor-H2 <=> H+ + I- + Acceptor + 3,3',5-triiodothyronamine
  3,3',5,5'-tetraiodothyronamine 5'-deiodinase, rxn22344
2. 3,3',5-triiodothyronamine + Donor-H2 <=> H+ + I- + Acceptor + 3,3'-T2AM
  3,3',5-triiodothyronamine 5-deiodinase, rxn22347
3. 3,3'-T2AM + Donor-H2 <=> H+ + I- + Acceptor + 3-iodothyronamine
  3,3'-diiodothyronamine 3'-deiodinase, rxn22351
4. 3-iodothyronamine + Donor-H2 <=> H+ + I- + Acceptor + T0AM
  3-iodothyronamine deiodinase, rxn22354
5. 3,3',5,5'-tetraiodothyronamine + Donor-H2 <=> H+ + I- + Acceptor + 3,3',5'-triiodothyronamine
  3,3',5,5'-tetraiodothyronamine 5-deiodinase, rxn22345
6. 3,3',5'-triiodothyronamine + Donor-H2 <=> H+ + I- + Acceptor + 3,3'-T2AM
  3,3',5'-triiodothyronamine 5'-deiodinase, rxn22349
7. 3,3'-T2AM + Donor-H2 <=> H+ + I- + Acceptor + 3'-iodothyronamine
  3,3'-diiodothyronamine 3-deiodinase, rxn22352
8. 3'-iodothyronamine + Donor-H2 <=> H+ + I- + Acceptor + T0AM
  3'-iodothyronamine deiodinase, rxn22356
9. 3,3',5-triiodothyronamine + Donor-H2 <=> H+ + I- + Acceptor + 3,5-T2AM
  3,3',5-triiodothyronamine 3'-deiodinase, rxn22357
10. 3,5-T2AM + Donor-H2 <=> H+ + I- + Acceptor + 3-iodothyronamine
  3,5-diiodothyronamine 5-deiodinase, rxn22358
11. 3,3',5'-triiodothyronamine + Donor-H2 <=> H+ + I- + Acceptor + 3',5'-T2AM
  3,3',5'-triiodothyronamine 3-deiodinase, rxn22360
12. 3',5'-T2AM + Donor-H2 <=> H+ + I- + Acceptor + 3'-iodothyronamine
  3',5'-diiodothyronamine 5'-deiodinase, rxn22362

Classes: Hormone Degradation; Degradation/Utilization/Assimilation